MNXR204914: reaction in the MetaNetX namespace

Reaction: gamma-butyrobetaine [side 1] = gamma-butyrobetaine [side 2]
Mass and charge balanced. Transport between compartments.
Compounds:
- gamma-butyrobetaine (MNXM1582481; vmhM:gbbtn)

The same reaction in each source database:
- VMH GBBTNt: gamma-butyrobetaine [cytosol] => gamma-butyrobetaine [extracellular]
- VMH GBBTNtex: gamma-butyrobetaine [extracellular] => gamma-butyrobetaine [periplasm]
- VMH GBBTNtpp: gamma-butyrobetaine [cytosol] => gamma-butyrobetaine [periplasm]
